Organism: Laribacter hongkongensis (strain HLHK9)

Sub-pathway: 5-phospho-alpha-D-ribose 1-diphosphate from D-ribose 5-phosphate (route II)
Step 3 of 3: Ribose 1,5-bisphosphate phosphokinase PhnN, gene phnN (LHK_01589), UniProt C1D7Y5, EC 2.7.4.23
  alpha-D-ribose 1,5-bisphosphate + ATP = 5-phospho-alpha-D-ribose 1-diphosphate + ADP [RHEA:20109]
  Function: Catalyzes the phosphorylation of ribose 1,5-bisphosphate to 5-phospho-D-ribosyl alpha-1-diphosphate (PRPP).

Pathway: 5-phospho-alpha-D-ribose 1-diphosphate biosynthesis (metabolic intermediate biosynthesis) in Laribacter hongkongensis (strain HLHK9).
